Protein: H4c2
Species: Rattus norvegicus
Database: PhosphoSitePlus regulatory sites
Protein type: DNA-binding
UniProt: P62804

Modified sites with a known effect (5):
- K5 acetylation: ___SGRGkGGKGLGK | process: transcription, induced | PMID 19909801
- K8 acetylation: SGRGKGGkGLGKGGA | process: transcription, induced | PMID 19909801
- K12 acetylation: KGGKGLGkGGAKRHR | process: transcription, induced | PMID 19909801
- K16 acetylation: GLGKGGAkRHRKVLR | process: transcription, induced | PMID 19909801
- K20 monomethylation: GGAKRHRkVLRDNIQ | domain CENP-T_C | function: intracellular localization | process: transcription, induced | note: increased lipid accumulation, activity of KMT5A and  K20 methylation, in human and in rat placenta | PMID 33398850
